Text mining of the figure suggests these Homo sapiens genes: AR, ATM, ATR, PTEN, PML, GML, PCNA
Text mining of the figure suggests these Mus musculus genes: Ar, Atm, Atr, Pten, Pml, tor, Prn, Gml, pr, Pcna, ba, Ped, cy

Caption: Signaling pathway diagram. Pathway enrichment analysis of differential genes was generated via Ingenuity Pathway Analysis commercial database software.
Paper: GRB2-associated binding protein 2 regulates multiple pathways associated with the development of prostate cancer. Xiang-Rui Qiao, et al. Oncol Lett. 2020 Oct;20(4):99. PMC7439102, F4
Pathway figure: Signaling pathway diagram
